EC 2.7.13.3: histidine kinase

Reaction catalysed:
- ATP + protein L-histidine = ADP + protein N-phospho-L-histidine
Other names: histidine protein kinase; HK1; protein histidine kinase; protein kinase; protein kinase (histidine)
Comments:
- This entry has been included to accommodate those protein-histidine kinases for which the phosphorylation site has not been established (i.e. either the pros- or tele-nitrogen of histidine).
- A number of histones can act as acceptor.
Class: Transferases (EC 2.-.-.-) > Transferring phosphorus-containing groups (EC 2.7.-.-) > Protein-histidine kinases (EC 2.7.13.-)
Cofactors recorded on its proteins: Mg(2+) (52), Cu cation (23), [4Fe-4S] cluster (18), Mn(2+) (14), heme (8), Ca(2+) (4), [3Fe-4S] cluster (3), a divalent metal cation (3), K(+) (2), Na(+) (2), heme b (1), FAD (1), NH4(+) (1)
Pathways recorded on its proteins:
- Amino-acid degradation; L-arginine degradation [regulation] (1)
- Glycan metabolism; exopolysaccharide biosynthesis (1)

Swiss-Prot proteins (608 in 227 organisms):
- Agrobacterium fabrum (strain C58 / ATCC 33970) (Agrobacterium tumefaciens (strain C58)): chvG (Q07737), virA (P18540)
- Agrobacterium tumefaciens: virA (P07167), virA (P07168)
- Agrobacterium tumefaciens (strain 15955): virA (P10799)
- Anaeromyxobacter sp. (strain Fw109-5): gchK (A7HD43)
- Aneurinibacillus migulanus (Bacillus migulanus): gtcS (Q44930)
- Arabidopsis thaliana (Mouse-ear cress): AHK1 (Q9SXL4), AHK2 (Q9C5U2), AHK3 (Q9C5U1), AHK4 (Q9C5U0), AHK5 (Q3S4A7), CKI1 (O22267), ERS1 (Q38846), ETR1 (P49333)
- Aspergillus nidulans (strain FGSC A4 / ATCC 38163 / CBS 112.46 / NRRL 194 / M139) (Emericella nidulans): tcsA (Q9P896), tcsB (Q9P4U6)
- Azorhizobium caulinodans (strain ATCC 43989 / DSM 5975 / JCM 20966 / LMG 6465 / NBRC 14845 / NCIMB 13405 / ORS 571): fixL (P26489), ntrY (Q04850)
- Azospirillum brasilense: P45670, P45675
- Azotobacter vinelandii: nifL (P30663)
- Bacillus anthracis: lytS (Q81JL2)
- Bacillus cereus (strain ATCC 14579 / DSM 31 / CCUG 7414 / JCM 2152 / NBRC 15305 / NCIMB 9373 / NCTC 2599 / NRRL B-3711): lytS (Q814J0)
- Bacillus sp. (strain B21-2): degM (Q03069)
- Bacillus subtilis: spaK (P33113)
- Bacillus subtilis (strain 168): bceS (O35044), cheA (P29072), citS (O34427), comP (Q99027), cssS (O32193), dctS (P96601), degS (P13799), desK (O34757), glnK (P40758), kinA (P16497), kinB (Q08430), kinC (P39764), kinD (O31671), kinE (O31661), liaS (O32198), lnrJ (P94438), lytS (P94513), malK (O05250), natK (P70954), phoR (P23545), resE (P35164), walK (Q45614), ybdK (O31433), ycbM (P42245), yclK (P94414), ydfH (P96685), yesM (O31516), yhcY (O07527), ykoH (O34638), yrkQ (P54444), yvcQ (O06979), yvfT (Q795K2), yvrG (O34989), yxdK (P42422), yxjM (P55183)
- Bacteroides fragilis (strain YCH46): rprX (Q08408)
- Bordetella bronchiseptica (strain ATCC BAA-588 / NCTC 13252 / RB50) (Alcaligenes bronchisepticus): BB2109 (A0A0H3LMJ1), bvgS (P26762)
- Bordetella parapertussis (strain 12822 / ATCC BAA-587 / NCTC 13253): bvgS (P40330)
- Bordetella pertussis (strain Tohama I / ATCC BAA-589 / NCTC 13251): bvgS (P16575)
- Borreliella burgdorferi (strain ATCC 35210 / DSM 4680 / CIP 102532 / B31) (Borrelia burgdorferi): cheA (Q44737)
- Bos taurus (Bovine): NME1 (P52175), NME2 (Q3T0Q4)
- Bradyrhizobium diazoefficiens (strain JCM 10833 / BCRC 13528 / IAM 13628 / NBRC 14792 / USDA 110): fixL (P23222), nodV (P15939)
- Bradyrhizobium sp. (strain RP501 Parasponia): ntrB (P10578)
- Brassica oleracea (Wild cabbage): ETR1 (O49230)
- Brevibacillus brevis (Bacillus brevis): degS (P54663)
- Brucella abortus (strain 2308): cckA (P0DOA0), BAB2_0652 (Q2YKK7), pdhS (Q2YRB4)
- Brucella abortus (strain S19): BAbS19_II06090 (B2SB67), pdhS (B2S758)
- Brucella abortus biovar 1 (strain 9-941): BruAb2_0636 (Q577Y7), pdhS (Q57BR6)
- Brucella anthropi (strain ATCC 49188 / DSM 6882 / CCUG 24695 / JCM 21032 / LMG 3331 / NBRC 15819 / NCTC 12168 / Alc 37) (Ochrobactrum anthropi): Oant_3652 (A6X554), pdhS (A6X5X4)
- Brucella canis (strain ATCC 23365 / NCTC 10854 / RM-666): BCAN_B0589 (A9MBM8), pdhS (A9M715)
- Brucella melitensis biotype 1 (strain ATCC 23456 / CCUG 17765 / NCTC 10094 / 16M): BMEII0679 (Q8YC53), pdhS (Q8YIM6)
- Brucella ovis (strain ATCC 25840 / 63/290 / NCTC 10512): BOV_A0554 (A5VUS1), pdhS (A5VRX4)
- Brucella suis (strain ATCC 23445 / NCTC 10510): BSUIS_B0585 (A9WYQ7), pdhS (B0CI82)
- Brucella suis biovar 1 (strain 1330): BRA0588 (Q8FW73), pdhS (Q8FZ86)
- Burkholderia pseudomallei (strain 1026b): irlS (I1WSZ3)
- Burkholderia pseudomallei (strain K96243): irlS (P0DMK6)
- Burkholderia thailandensis (strain ATCC 700388 / DSM 13276 / CCUG 48851 / CIP 106301 / E264): atsR (Q2T0V9)
- Candida albicans (strain SC5314 / ATCC MYA-2876) (Yeast): CHK1 (Q5AHA0), NIK1 (Q5A599), SLN1 (Q5A872)
- Canis lupus familiaris (Dog) (Canis familiaris): NME1 (Q50KA9), NME2 (Q50KA8)
- Caulobacter vibrioides (strain ATCC 19089 / CIP 103742 / CB 15) (Caulobacter crescentus): divJ (Q03228), divL (Q9RQQ9), pleC (P37894)
- Cereibacter sphaeroides (Rhodobacter sphaeroides): cheA (Q53135), regB (P0C0Z0)
- Cereibacter sphaeroides (strain ATCC 17023 / DSM 158 / JCM 6121 / CCUG 31486 / LMG 2827 / NBRC 12203 / NCIMB 8253 / ATH 2.4.1.) (Rhodobacter sphaeroides): regB (Q3J6C1)
- Clostridium acetobutylicum (strain ATCC 824 / DSM 792 / JCM 1419 / IAM 19013 / LMG 5710 / NBRC 13948 / NRRL B-527 / VKM B-1787 / 2291 / W): kdpD (P94608)
- Crocosphaera subtropica (strain ATCC 51142 / BH68) (Cyanothece sp. (strain ATCC 51142)): sasA (B1WYT4)
- Cucumis melo var. cantalupensis (Netted muskmelon) (Cucumis melo var. reticulatus): ETR1 (O82436)
- Cucumis sativus (Cucumber): ETR1 (Q9SSY6)
- Cupriavidus metallidurans (strain ATCC 43123 / DSM 2839 / NBRC 102507 / CH34) (Ralstonia metallidurans): czcS (Q44007)
- Deinococcus radiodurans (strain ATCC 13939 / DSM 20539 / JCM 16871 / CCUG 27074 / LMG 4051 / NBRC 15346 / NCIMB 9279 / VKM B-1422 / R1): bphP (Q9RZA4)
- Dictyostelium discoideum (Social amoeba): dhkA (Q54U87), dhkB (Q54YH4), dhkC (Q95PI2), dhkD (Q54SP4), dhkE (Q55E44), dhkF (Q551X9), dhkG (Q54Q69), dhkH (Q54W36), dhkI-1 (Q86AT9), dhkJ (Q54YZ9), dhkK (Q86CZ2), dhkL (Q54RP6), dhkM (Q54SK5)
- Ectopseudomonas mendocina (Pseudomonas mendocina): tmoS (Q8KIY1)
- Enterobacter cloacae (strain JD6301): dtcA (P0DW71)
- Enterococcus faecalis (strain ATCC 700802 / V583): croS (Q82YZ0), lytS (Q82Z75), vanSB (Q47745)
- Enterococcus faecium (Streptococcus faecium): vanS (Q06240)
- Enterococcus gallinarum: vanSc (Q9KJT3)
- Erythrobacter litoralis (strain HTCC2594): ELI_02980 (Q2NCA3), ELI_04860 (Q2NB77)
- Escherichia coli: pcoS (Q47457), rcsC (P0DMC6)
- Escherichia coli (strain K12): arcB (P0AEC3), atoS (Q06067), baeS (P30847), barA (P0AEC5), basS (P30844), btsS (P0AD14), cheA (P07363), cpxA (P0AE82), creC (P08401), cusS (P77485), dcuS (P0AEC8), dpiB (P77510), envZ (P0AEJ4), evgS (P30855), glrK (P52101), hprS (P76339), kdpD (P21865), narQ (P27896), narX (P0AFA2), glnL (P0AFB5), phoQ (P23837), phoR (P08400), qseC (P40719), rcsC (P0DMC5), rstB (P18392), torS (P39453), uhpB (P09835), ypdA (P0AA93), zraS (P14377)
- Escherichia coli O157:H7: arcB (P58363), barA (P0AEC7), cpxA (P0AE84), cusS (Q8XBY4), dcuS (P0AEC9), evgS (P58402), narX (P0AFA3), glnL (P0AFB6), phoQ (Q8X739), qseC (Q8X524), qseE (Q8XA47), torS (P58356), ypdA (P0AA94), zraS (Q8X614)
- Escherichia coli O6:H1 (strain CFT073 / ATCC 700928 / UPEC): barA (P0AEC6), btsS (P0AD15), cpxA (P0AE83), cusS (Q8FK37), dcuS (P59340), phoQ (Q8FIB8)
- Formosa agariphila (strain DSM 15362 / KCTC 12365 / LMG 23005 / KMM 3901 / M-2Alg 35-1): BN863_21930 (T2KMF4)
- Francisella tularensis subsp. novicida (strain ATCC 15482 / CCUG 33449 / U112): bfpK (A0Q7V6)
- Gloeothece citriformis (strain PCC 7424) (Cyanothece sp. (strain PCC 7424)): sasA (B7KFU0)
- Haemophilus influenzae (strain ATCC 51907 / DSM 11121 / KW20 / Rd): arcB (P44578), narQ (P44604), phoR (P71380), qseC (P45336)
- Halalkalibacterium halodurans (strain ATCC BAA-125 / DSM 18197 / FERM 7344 / JCM 9153 / C-125) (Bacillus halodurans): bceS (Q9K620), citS (Q9RC53), dctS (Q9K997)
- Halobacterium salinarum (strain ATCC 29341 / DSM 671 / R1): cheA (B0R4J9)
- Helicobacter pylori (strain ATCC 700392 / 26695) (Campylobacter pylori): arsS (O24972), cheAY (O25153), crdS (O25917), flgS (O25026)
- Homo sapiens (Human): NME1 (P15531), NME2 (P22392)
- Klebsiella aerogenes (strain ATCC 13048 / DSM 30053 / CCUG 1429 / JCM 1235 / KCTC 2190 / NBRC 13534 / NCIMB 10102 / NCTC 10006 / CDC 819-56) (Enterobacter aerogenes): cheA (P21813)
- Klebsiella oxytoca: ntrB (P06218), zraS (Q9APE0)
- Klebsiella pneumoniae: citA (P52687), phoR (P45608)
- Klebsiella pneumoniae subsp. pneumoniae (strain HS11286): cpxA (A0A0H3GPN8)
- Lactococcus lactis subsp. lactis (Streptococcus lactis): nisK (P42707)
- Listeria innocua serovar 6a (strain ATCC BAA-680 / CLIP 11262): cheA (Q92DW2)
- Listeria monocytogenes serovar 1/2a (strain ATCC BAA-679 / EGD-e): cheA (Q48768)
- Macruronus magellanicus (Patagonian grenadier) (Macruronus novaezelandiae magellanicus): nme2 (P85292)
- Macruronus novaezelandiae (Blue grenadier) (Macruronus novaezelandiae novaezelandiae): nme2 (P85291)
- Malus domestica (Apple) (Pyrus malus): ETR1 (O81122)
- Mammaliicoccus sciuri (Staphylococcus sciuri): walK (A5A2P0)
- Medicago truncatula (Barrel medic) (Medicago tribuloides): CRE1 (G7LCC3)
- Merluccius australis australis (Austral hake): nme2 (P85288)
- Merluccius bilinearis (Silver hake): nme2 (P85290)
- Merluccius capensis (Shallow-water Cape hake) (Gadus merluccius): nme2 (P85281)
- Merluccius gayi (South Pacific hake) (Merluccius gayi peruanus): nme2 (P85286)
- Merluccius hubbsi (Argentine hake) (Merluccius gayi hubbsi): nme2 (P85285)
- Merluccius merluccius (European hake): nme2 (P85280)
- Merluccius paradoxus (Deep-water Cape hake) (Merluccius capensis paradoxus): nme2 (P85284)
- Merluccius polli (Benguela hake) (Merluccius cadenati): nme2 (P85283)
- Merluccius polylepis (Southern hake) (Merluccius australis polylepis): nme2 (P85287)
- Merluccius productus (North Pacific hake) (Merlangus productus): nme2 (P85289)
- Merluccius senegalensis (Senegalese hake) (Merluccius merluccius senegalensis): nme2 (P85282)
- Methanosarcina acetivorans (strain ATCC 35395 / DSM 2834 / JCM 12185 / C2A): msmS (Q8THF6)
- Methanothrix harundinacea (strain 6Ac) (Methanosaeta harundinacea): filI (E5KK10)
- Microchaete diplosiphon (Fremyella diplosiphon): rcaE (Q47897)
- Microcystis aeruginosa (strain NIES-843 / IAM M-2473): sasA (B0JK50)
- Mus musculus (Mouse): Nme1 (P15532), Nme2 (Q01768)
- Mycobacterium avium (strain 104): mprB (A0QBR0)
- Mycobacterium bovis (strain ATCC BAA-935 / AF2122/97): mprB (Q7U0X3), mtrB (P59963), prrB (P0A5Z9), senX3 (P0A601)
- Mycobacterium bovis (strain BCG / Pasteur 1173P2): mprB (A1KHB8)
- Mycobacterium leprae (strain TN): mprB (Q9Z5G7), mtrB (Q9CCJ1), prrB (O33071), senX3 (P54883)
- Mycobacterium sp. (strain JLS): mprB (A3Q5L8)
- Mycobacterium sp. (strain KMS): mprB (A1UL69)
- Mycobacterium sp. (strain MCS): mprB (Q1B3X9)
- Mycobacterium tuberculosis (strain ATCC 25177 / H37Ra): mprB (A5U124)
- Mycobacterium tuberculosis (strain ATCC 25618 / H37Rv): devS (P9WGK3), dosT (P9WGK1), Rv0600c (O07778), Rv0601c (O07777), kdpD (P9WGL3), mprB (P9WGL1), mtrB (P9WGK9), narS (O53857), pdtaS (P9WGL5), prrB (P9WGK7), senX3 (P9WGK5), tcrY (O69729), trcS (P96368)
- Mycobacterium tuberculosis (strain CDC 1551 / Oshkosh): devS (P9WGK2), MT0630 (Q7D9K1), kdpD (P9WGL2), mprB (P9WGL0), mtrB (P9WGK8), pdtaS (P9WGL4), prrB (P9WGK6), senX3 (P9WGK4)
- Mycobacterium ulcerans (strain Agy99): mprB (A0PWB3)
- Mycobacteroides abscessus (strain ATCC 19977 / DSM 44196 / CCUG 20993 / CIP 104536 / JCM 13569 / NCTC 13031 / TMC 1543 / L948) (Mycobacterium abscessus): dosS (B1MH83)
- Mycolicibacterium paratuberculosis (strain ATCC BAA-968 / K-10) (Mycobacterium paratuberculosis): mprB (Q742C0), mtrB (Q93CB7)
- Mycolicibacterium smegmatis (strain ATCC 700084 / mc(2)155) (Mycobacterium smegmatis): mprB (A0R3I7), mtrB (A0QTK3), pdtaS (A0QTP6), senX3 (A0QR01)
- Mycolicibacterium vanbaalenii (strain DSM 7251 / JCM 13017 / BCRC 16820 / KCTC 9966 / NRRL B-24157 / PYR-1) (Mycobacterium vanbaalenii): mprB (A1TEL6)
- Myxococcus xanthus: frzE (P18769)
- Nicotiana tabacum (Common tobacco): ETR1 (O48929)
- Nostoc punctiforme (strain ATCC 29133 / PCC 73102): sasA (B2J946)
- Nostoc sp. (strain PCC 7120 / SAG 25.82 / UTEX 2576): aphA (Q9LCC2), aphB (Q9R6X3), sasA (Q8YR50)
- Oceanobacillus iheyensis (strain DSM 14371 / CIP 107618 / JCM 11309 / KCTC 3954 / HTE831): lytS (Q8EQQ2)
- Oryza sativa subsp. indica (Rice): ERS1 (A2XL32), ERS2 (B8AY75), ETR2 (Q8H1X1), ETR3 (Q6T5K2), ETR4 (Q6T5K3), HK1 (A2YFR6), HK2 (A2YA15), HK3 (A2WYI4)
- Oryza sativa subsp. japonica (Rice): ERS1 (Q53RH0), ERS2 (Q0DKM0), ETR2 (Q7XX84), ETR3 (Q0DWC7), ETR4 (Q7F239), HK1 (A3BE68), HK2 (Q5SML4), HK3 (A1A696), HK4 (A1A698), HK5 (A1A697), HK6 (A1A699)
- Parasynechococcus marenigrum (strain WH8102): sasA (Q7U871)
- Passiflora edulis (Passion fruit): ETR1 (Q9ZWL6)
- Pectobacterium parmentieri: pmrB (Q70FG9)
- Pelargonium hortorum (Common geranium) (Pelargonium inquinans x Pelargonium zonale): ETR1 (Q9XH58), ETR2 (Q9XH57)
- Phaeodactylum tricornutum (strain CCAP 1055/1): CSK (B7GDS0)
- Pongo abelii (Sumatran orangutan) (Pongo pygmaeus abelii): NME1 (Q5RC56), NME2 (Q5RFH3)
- Porphyra purpurea (Red seaweed) (Ulva purpurea): ycf26 (P51392)
- Prochlorococcus marinus (strain AS9601): sasA (A2BRQ6)
- Prochlorococcus marinus (strain MIT 9215): sasA (A8G5E7)
- Prochlorococcus marinus (strain MIT 9301): sasA (A3PDI2)
- Prochlorococcus marinus (strain MIT 9303): sasA (A2C884)
- Prochlorococcus marinus (strain MIT 9312): sasA (Q31AE8)
- Prochlorococcus marinus (strain MIT 9313): sasA (Q7V6P7)
- Prochlorococcus marinus (strain SARG / CCMP1375 / SS120): sasA (Q7BWI3)
- Prochlorococcus marinus subsp. pastoris (strain CCMP1986 / NIES-2087 / MED4): sasA (Q7V113)
- Proteus hauseri: ntrB (P28788)
- Prunus persica (Peach) (Amygdalus persica): ETR1 (Q9M7M1)
- Pseudomonas aeruginosa: kinB (O34206)
- Pseudomonas aeruginosa (strain ATCC 15692 / DSM 22644 / CIP 104116 / JCM 14847 / LMG 12228 / 1C / PRS 101 / PAO1): aruS (Q9HUI3), bphP (Q9HWR3), carS (Q9I0I2), dctB (Q9HU20), ercS (Q9I2B7), fleS (Q9I4N4), gtrS (Q9HZ47), pfeS (Q04804), phoQ (Q9I4F8), phoR (P23621), pilS (P33639), pmrB (Q9HV31), pprA (Q9HWA7)
- Pseudomonas protegens (strain DSM 19095 / LMG 27888 / CFBP 6595 / CHA0): gacS (Q9F8D7)
- Pseudomonas putida (strain ATCC 47054 / DSM 6125 / CFBP 8728 / NCIMB 11950 / KT2440): yiaZ (Q88JG6), PP_2664 (Q88JI5)
- Pseudomonas putida (strain ATCC 700007 / DSM 6899 / JCM 31910 / BCRC 17059 / LMG 24140 / F1): todS (A5W4E3)
- Pseudomonas putida (strain DOT-T1E): todS (E0X9C7)
- Pseudomonas savastanoi pv. phaseolicola (strain 1448A / Race 6) (Pseudomonas syringae pv. phaseolicola (strain 1448A / Race 6)): PSPPH_2483 (Q48IV1)
- Pseudomonas syringae pv. syringae: gacS (P48027)
- Pseudomonas syringae pv. syringae (strain B728a): Psyr_2700 (Q4ZSY3)
- Pseudomonas syringae pv. tomato: copS (Q02541)
- Pseudomonas syringae pv. tomato (strain ATCC BAA-871 / DC3000): PSPTO_2896 (Q881J7)
- Pyropia yezoensis (Susabi-nori) (Porphyra yezoensis): ycf26 (Q1XD95)
- Rathayibacter rathayi (Corynebacterium rathayi): kdpD (O34971)
- Rattus norvegicus (Rat): Nme1 (Q05982), Nme2 (P19804)
- Rhizobium johnstonii (strain DSM 114642 / LMG 32736 / 3841) (Rhizobium leguminosarum bv. viciae): lov (Q1M667), mctS (Q1M799)
- Rhizobium leguminosarum: dctB (P10047)
- Rhizobium leguminosarum bv. phaseoli: ntrB (P41503)
- Rhizobium meliloti (strain 1021) (Ensifer meliloti) (Sinorhizobium meliloti): cheA (Q52880), chvG (P72292), dctB (P13633), fixL (P10955), ntrB (Q52977), R01002 (Q52969)
- Rhodobacter capsulatus (Rhodopseudomonas capsulata): dctS (P37739)
- Rhodobacter capsulatus (strain ATCC BAA-309 / NBRC 16581 / SB1003): ntrB (P09431)
- Rickettsia bellii (strain RML369-C): RBE_0470 (Q1RJB3)
- Rickettsia conorii (strain ATCC VR-613 / Malish 7): RC0948 (Q92H24)
- Rickettsia felis (strain ATCC VR-1525 / URRWXCal2) (Rickettsia azadi): RF_0427 (Q4UMD4)
- Rickettsia prowazekii (strain Madrid E): RP614 (Q9ZCU7)
- Rickettsia typhi (strain ATCC VR-144 / Wilmington): RT0603 (Q68WC5)
- Rippkaea orientalis (strain PCC 8801 / RF-1) (Cyanothece sp. (strain PCC 8801)): sasA (B7K3M6)
- Saccharomyces cerevisiae (strain ATCC 204508 / S288c) (Baker's yeast): SLN1 (P39928)
- Salmonella choleraesuis (strain SC-B67): phoQ (Q57QC4)
- Salmonella paratyphi A (strain ATCC 9150 / SARB42): phoQ (Q5PMJ0)
- Salmonella typhi: envZ (P41406), glnL (P0A2E0), phoQ (Q8Z7H3), qseC (Q8Z3P2), rcsC (Q56128), zraS (Q8Z332)
- Salmonella typhimurium: silS (Q9ZHD4)
- Salmonella typhimurium (strain 14028s / SGSC 2262): phoQ (D0ZV89)
- Salmonella typhimurium (strain ATCC 68169 / UK-1): phoQ (F5ZP94)
- Salmonella typhimurium (strain LT2 / SGSC1412 / ATCC 700720): basS (P36557), cheA (P09384), envZ (P08982), glnL (P0A2D9), pgtB (P37433), phoQ (P0DM80), qseC (Q8ZLZ9), rcsC (P58662), ssrA (Q8ZPP5), ttrS (Q8ZPP6), uhpB (P27668), zraS (P37461)
- Salmonella typhimurium (strain SL1344): envZ (A0A0H3NIL4), phoQ (E1WFA0)
- Schizosaccharomyces pombe (strain 972 / ATCC 24843) (Fission yeast): mak1 (Q9P7Q7), mak2 (O14002), mak3 (O74539)
- Serratia marcescens: rssA (Q8GP19)
- Shewanella frigidimarina (strain NCIMB 400): Sfri_3689 (Q02482)
- Shigella dysenteriae: phoR (P45609)
- Shigella flexneri: arcB (P0AEC4), barA (P59342), btsS (P0AD16), dcuS (P59341), envZ (P0AEJ5), narX (P0AFA4), glnL (P0AFB7), phoQ (Q83RR1)
- Shigella flexneri serotype 5a (strain M90T): envZ (A0A4P7TSF2)
- Solanum lycopersicum (Tomato) (Lycopersicon esculentum): ETR1 (Q41342), ETR2 (O49187)
- Solanum tuberosum (Potato): R1 (Q9AWA5)
- Staphylococcus aureus: srrB (Q9L523), walK (Q9RDT3)
- Staphylococcus aureus (strain COL): arlS (Q5HG05), graS (Q5HI08), hptS (Q5HJF6), hssS (Q5HDJ3), lytS (Q5HJB6), nreB (Q5HDG4), saeS (Q5HHW5), srrB (Q5HFT1), vraS (Q5HEN9), walK (Q5HJX6)
- Staphylococcus aureus (strain JH1): graS (A6TZD7), hssS (A6U489), nreB (A6U4C1), walK (A6TXG9)
- Staphylococcus aureus (strain JH9): graS (A5IQL3), hssS (A5IVE3), nreB (A5IVH3), walK (A5INR0)
- Staphylococcus aureus (strain MRSA252): arlS (Q6GGZ4), graS (Q6GJ10), hptS (Q6GK92), hssS (Q6GE72), lytS (Q6GK52), nreB (Q6GE41), saeS (Q6GIT7), srrB (Q6GGK7), vraS (Q6GFH2), walK (Q6GKS6)
- Staphylococcus aureus (strain MSSA476): arlS (Q6G9E7), graS (Q6GBH0), hptS (Q6GCQ2), hssS (Q6G6V8), lytS (Q6GCL2), nreB (Q6G6S9), saeS (Q6GBC5), srrB (Q6G973), vraS (Q6G849), walK (Q6GD71)
- Staphylococcus aureus (strain MW2): arlS (Q7A0W5), graS (Q8NXR5), hptS (Q8NYJ8), hssS (Q8NV46), lytS (P60614), nreB (Q7A028), saeS (Q7A1J2), srrB (Q8NWF3), vraS (Q7A0H9), walK (Q7A215)
- Staphylococcus aureus (strain Mu3 / ATCC 700698): graS (A7WZC5), hssS (A7X5Y6), nreB (A7X624), vraS (Q9KWK8), walK (A7WWQ7)
- Staphylococcus aureus (strain Mu50 / ATCC 700699): arlS (Q7A2R7), graS (Q99VW1), hptS (Q99WZ9), hssS (Q99RR5), lytS (P60612), nreB (Q931F6), saeS (Q99VR8), srrB (Q99TZ9), vraS (Q7A2Q0), walK (Q7A305)
- Staphylococcus aureus (strain N315): arlS (Q7A5N3), graS (Q7A6Z3), hptS (Q7A7X8), hssS (Q7A3X0), lytS (P60613), nreB (Q99RN7), saeS (Q7A6V4), srrB (Q7A5H7), vraS (Q99SZ7), walK (Q7A8E0)
- Staphylococcus aureus (strain NCTC 8325 / PS 47): arlS (Q9KJN3), graS (Q2G0D9), hptS (Q2G1E0), hssS (Q2FVQ8), kdpD (Q2FWH7), lytS (Q53705), nreB (Q2FVM6), saeS (Q2G2U1), srrB (Q2FY80), walK (Q2G2U4)
- Staphylococcus aureus (strain Newman): graS (A6QEW9), hssS (A6QJK4), nreB (A6QJN2), saeS (Q840P7), walK (A6QD58)
- Staphylococcus aureus (strain USA300 / TCH1516): graS (A8Z182), hssS (A8Z553), nreB (A8Z581), walK (A8YYU2)
- Staphylococcus aureus (strain USA300): arlS (Q2FH24), graS (Q2FIX9), hptS (Q2FK46), hssS (Q2FED4), lytS (Q2FK10), nreB (Q2FEA5), saeS (Q2FIT5), walK (Q2FKN7)
- Staphylococcus aureus (strain bovine RF122 / ET3-1): arlS (Q2YY04), graS (Q2YSS1), hptS (Q2YV55), hssS (Q2YZ23), lytS (Q2YV68), nreB (Q2YZ41), saeS (Q2YSM6), walK (Q2YUQ2)
- Staphylococcus carnosus (strain TM300): nreB (Q7WZY5)
- Staphylococcus epidermidis (strain ATCC 12228 / FDA PCI 1200): arlS (Q8CSL7), graS (Q8CTL4), hssS (Q8CRA8), lytS (Q8CR79), nreB (Q8CR97), saeS (Q8CTI3), vraS (Q8CRV2), walK (Q8CU87), SE_0166 (Q8CU03)
- Staphylococcus epidermidis (strain ATCC 35984 / DSM 28319 / BCRC 17069 / CCUG 31568 / BM 3577 / RP62A): arlS (Q5HPC4), graS (Q5HR80), hssS (Q5HLN1), lytS (Q5HLG3), nreB (Q5HLK5), saeS (Q5HR29), vraS (Q5HN49), walK (Q5HK19), SERP2405 (Q5HKE1)
- Staphylococcus haemolyticus (strain JCSC1435): arlS (Q4L6C5), graS (Q4L482), hssS (Q4L8M0), lytS (Q4L8V3), nreB (Q4L8Q7), vraS (Q4L7J6), walK (Q4LAJ8)
- Staphylococcus saprophyticus subsp. saprophyticus (strain ATCC 15305 / DSM 20229 / NCIMB 8711 / NCTC 7292 / S-41): arlS (Q49XM6), graS (Q49VK4), hssS (Q49ZT9), lytS (Q4A009), vraS (Q49YT0), walK (Q4A159)
- Streptococcus agalactiae serotype III (strain NEM316): dltS (Q8E3C7), lytS (Q8E7H4)
- Streptococcus agalactiae serotype V (strain ATCC BAA-611 / 2603 V/R): dltS (Q8DXQ8), lytS (Q8E218)
- Streptococcus mutans serotype c (strain ATCC 700610 / UA159): lytS (Q8DVB6)
- Streptococcus pneumoniae (strain ATCC BAA-255 / R6): ciaH (P0A4I6), hk06 (Q8DN03), walK (Q8DPL8)
- Streptococcus pneumoniae serotype 2 (strain D39 / NCTC 7466): hk06 (A0A0H2ZM62), walK (A0A0H2ZNH9)
- Streptococcus pneumoniae serotype 4 (strain ATCC BAA-334 / TIGR4): ciaH (P0A4I5)
- Streptomyces avermitilis (strain ATCC 31267 / DSM 46492 / JCM 5070 / NBRC 14893 / NCIMB 12804 / NRRL 8165 / MA-4680): cseC (Q82EB2)
- Streptomyces coelicolor (strain ATCC BAA-471 / A3(2) / M145): afsQ2 (Q04943), cseC (Q9ZEP3), cutS (P0A4I7)
- Streptomyces lividans: cutS (P0A4I8)
- Sus scrofa (Pig): NME2 (Q2EN76)
- Synechococcus elongatus (strain ATCC 33912 / PCC 7942 / FACHB-805) (Anacystis nidulans R2): cikA (Q9KHI5), sasA (Q06904), sphS (P39664)
- Synechococcus sp. (strain CC9311): sasA (Q0IBF4)
- Synechococcus sp. (strain CC9902): sasA (Q3AYV8)
- Synechococcus sp. (strain JA-2-3B'a(2-13)) (Cyanobacteria bacterium Yellowstone B-Prime): sasA (Q2JKD9)
- Synechococcus sp. (strain JA-3-3Ab) (Cyanobacteria bacterium Yellowstone A-Prime): sasA (Q2JWK9)
- Synechocystis sp. (strain ATCC 27184 / PCC 6803 / Kazusa): cikA (P74111), dspA (P20169), hik2 (P73276), hik34 (P74199), cph1 (Q55168), rppB (Q55932), sasA (Q55630)
- Thauera aromatica: tdiS (O87939)
- Thermosynechococcus vestitus (strain NIES-2133 / IAM M-273 / BP-1): cikA (Q8DKG0), hik2 (Q8DMC5), sasA (Q8DMT2)
- Thermotoga maritima (strain ATCC 43589 / DSM 3109 / JCM 10099 / NBRC 100826 / MSB8): cheA (Q56310)
- Treponema pallidum (strain DSM 117211 / Nichols): cheA (P96123)
- Trichormus variabilis (strain ATCC 29413 / PCC 7937) (Anabaena variabilis): Ava_3771 (Q3M6L0), sasA (Q3M8A7)
- Vibrio alginolyticus: dtcA (P0DW68), ntrB (P19906)
- Vibrio campbellii (strain ATCC BAA-1116): cqsS (A7N6S2), luxN (A7MRY4)
- Vibrio cholerae serotype O1 (strain ATCC 39315 / El Tor Inaba N16961): cqsS (Q9KM66), luxQ (Q9KLK7), vxrA (Q9KM24)
- Vibrio harveyi (Beneckea harveyi): luxN (P0C5S6), luxQ (P54302)
- Vibrio parahaemolyticus serotype O3:K6 (strain RIMD 2210633): luxQ (Q87GU5)
- Vibrio vulnificus (strain CMCP6): luxQ (Q8D5Z6)
- Vibrio vulnificus (strain YJ016): luxQ (Q7MD16)
- Xanthomonas campestris pv. campestris (strain 8004): rpfC (P0C0F7)
- Xanthomonas campestris pv. campestris (strain ATCC 33913 / DSM 3586 / NCPPB 528 / LMG 568 / P 25): rpfC (P0C0F6)
